SynGO synapse annotation of Htr2a
Organism: Rattus norvegicus
Type: Gene Ontology causal activity model
Rationale: Effects of 5-hydroxytryptamine (5-HT) on EPSPs and EPSCs in the rat dorsolateral septal nucleus (DLSN) were examined in the presence of GABA receptor antagonists. Bath application of α-Methyl-5-HT, a 5-HT2 receptor agonist, increased the amplitude of the EPSC. α-Methyl-5-(2-thienylmethoxy)-1H-indole-3-ethanamine and 6-chloro-2-(1-piperazinyl)pyrazine, selective 5-HT2B and 5-HT2C receptor agonists, respectively, had no effect on the EPSP. The 5-HT-induced facilitation of the EPSP was blocked by ketanserin, a 5-HT2A/2C receptor antagonist. However, N-desmethylclozapine, a selective 5-HT2C receptor antagonist, did not block the facilitation of the EPSP induced by α-methyl-5-HT, indicating that 5-HT2a is responsible of the effects. 5-HT and α-methyl-5-HT significantly decreased the ratio of paired pulse facilitation, indicating a presynaptic mechanism. These results suggest that 5-HT via presynaptic 5-HT2a receptors enhances the EPSP by increasing the release of glutamate.. Experimental description: Briefly, male Wistar rats (120-200 gm) were killed by decapitation. Their brains were rapidly removed...

Annotated activities:
1. activity of Htr2a [PMID 12196574]
   part of: presynaptic modulation of chemical synaptic transmission (occurs in glutamatergic synapse (part of forebrain)) [PMID 12196574]

Gene products: Htr2a